A lipid-related gene of Homo sapiens (LIPID MAPS Proteome Database).

EC Number: 1.11.1.9
Summary: This gene product belongs to the glutathione peroxidase family, which functions in the detoxification of hydrogen peroxide. It contains a selenocysteine (Sec) residue at its active site. The selenocysteine is encoded by the UGA codon, which normally signals translation termination. The 3' UTR of Sec-containing genes have a common stem-loop structure, the sec insertion sequence (SECIS), which is necessary for the recognition of UGA as a Sec codon rather than as a stop signal. [provided by RefSeq, Jul 2008]
Catalytic Activity: 2 glutathione + H(2)O(2) = glutathione disulfide + 2 H(2)O.
Function: Protects cells and enzymes from oxidative damage, by catalyzing the reduction of hydrogen peroxide, lipid peroxides and organic hydroperoxide, by glutathione.
Ptm: The N-terminus is blocked.
Similarity: Belongs to the glutathione peroxidase family.
Subcellular Location: Secreted.
Subunit: Homotetramer.
Tissue Specificity: Secreted in plasma.
KEGG pathways: Thyroid hormone synthesis
Reactome pathways: Detoxification of Reactive Oxygen Species
GO function: glutathione peroxidase activity (IDA); selenium binding (IDA); transcription factor binding (TAS)
GO process: hydrogen peroxide catabolic process (TAS); protein homotetramerization (IDA); response to lipid hydroperoxide (TAS)
GO component: extracellular region (TAS); extracellular space (IDA); extracellular vesicular exosome (IDA)
Domains: Glutathione peroxidase; Glutathione peroxidase active site; Glutathione peroxidase conserved site; Thioredoxin-like fold

This is GPX3, glutathione peroxidase 3 (plasma) (Homo sapiens).